MetaCyc pathway class: Tetrapyrrole Biosynthesis

ModelSEED biochemistry holds 9 reactions in this class.

Broader classes: Heme b Biosynthesis; Heme Biosynthesis; Porphyrin Compound Biosynthesis; Cofactor, Prosthetic Group, Electron Carrier, and Vitamin Biosynthesis

Pathways whose reactions all fall in this class (2):
- tetrapyrrole biosynthesis I (from glutamate) (8 reactions)
- tetrapyrrole biosynthesis II (from glycine) (4 reactions)